Pathway figure: Endocytosis at the Crossroad of Polarity and Signaling Regulation: Learning from Drosophila melanogaster and Beyond
Paper: Endocytosis at the Crossroad of Polarity and Signaling Regulation: Learning from Drosophila melanogaster and Beyond. Fani Papagiannouli. Int J Mol Sci. 2022 May;23(9):4684. PMC9101507, F5
Possible Drosophila melanogaster genes, matched automatically to the figure's text: yki, aPKC, ec, Tsp2A, Rac1

Caption: Crosstalk of septate junctions and cell compartmentation with signaling and fate determination in the Drosophila intestine. The septate junction (SJ) and transmembrane protein tetraspanin 2A (Tsp2A) plays a critical role in the differentiation of intestinal stem cells (ISCs) to adapt the absorptive enterocyte (EC) fate, by promoting SJ assembly and modulating the function of the atypical protein kinase C (aPKC). The presence of a functional Tsp2A in differentiating ISCs promotes the degradation of aPKC, which antagonizes the Hippo pathway. This permits Hippo activation that inactivates Yki. Loss of Tsp2A, prevents SJ formation, affects the localization of adherens junction components and aPKC leads to Yki hyperactivation and overproliferation of ISC cells (diagram adapted with modifications from Ref. []).
